Organism: Sus scrofa (Pig)

Member: GPI-anchor transamidase, gene PIGK, UniProt Q4KRV1, EC 2.6.1.-
  a 2-acyl-6-[6-phosphoethanolamine-alpha-D-mannosyl-(1->2)-6-phosphoethanolamine-alpha-D-mannosyl-(1->6)-2-phosphoethanolamine-alpha-D-mannosyl-(1->4)-alpha-D-glucosaminyl]-1-(1-radyl,2-acyl-sn-glycero-3-phospho)-1D-myo-inositol + [protein]-C-terminal L-amino acid => [protein]-C-terminal carboxyl phosphoethanolamide-GPI(H8) + H2O [RHEA:60544]
  a 2-acyl-6-[6-phosphoethanolamine-alpha-D-mannosyl-(1->2)-alpha-D-mannosyl-(1->6)-2-phosphoethanolamine-alpha-D-mannosyl-(1->4)-alpha-D-glucosaminyl]-1-(1-radyl,2-acyl-sn-glycero-3-phospho)-1D-myo-inositol + [protein]-C-terminal L-amino acid => [protein]-C-terminal carboxyl phosphoethanolamide-GPI(H7) + H2O [RHEA:83791]
  Regulation: In the absence of proproteins substrates, exists in an inactive state with a disrupted catalytic site by an autoinhibitory loop. The binding of proprotein substrates, particularly the CSP region, to GPI-T triggers concerted conformational changes that alleviate the inhibition by the autoinhibitory loop. Meanwhile, proprotein residues near the omega- site induce the formation of a catalytic cleft for catalysis, following which the products are released and GPI-T reverts to the inactive state.
  Location: Endoplasmic reticulum membrane; Single-pass type I membrane protein
  Function: Catalytic subunit of the glycosylphosphatidylinositol-anchor (GPI-anchor) transamidase (GPI-T) complex that catalyzes the formation of the linkage between a proprotein and a GPI-anchor and participates in GPI anchored protein biosynthesis. Recognizes diverse proproteins at a C-terminal signal peptide (CSP) region that lacks consensus sequence and replaces it with a GPI-anchor via a transamidation reaction. Transamidation catalysis reaction follows a two-phase mechanism. In the acyl-enzyme phase, the carbonyl group of the proproteins's omega-site undergoes a nucleophilic attack forming an enzyme-substrate thioester bond. Followed by a general acid catalysis that allows CSP releasing, regenerating the carbonyl, and forming the acyl-enzyme intermediate. In the GPI-anchor attachment phase, the amino group of the GPI-anchor's ethanolamine phosphate, the one on third mannose (EtNP3), mediates a nucleophilic attack on the carbonyl of the acyl-enzyme intermediate, replacing the CSP, allowing GPI-anchor attachment to the omega-residue, therefore forming the product and freeing the enzyme.
  Evidence for the pathway: by similarity

Pathway: glycosylphosphatidylinositol-anchor biosynthesis (glycolipid biosynthesis) in Sus scrofa (Pig).
